Pathway figure: Hypoxia inducible factor (HIF) pathway
Paper: Suffocating cancer: hypoxia-associated epimutations as targets for cancer therapy. C Thirlwell, et al. Clin Epigenetics. 2011;3(1):9-9. PMC3303469, F1
Automatic matches of the figure's words to Homo sapiens gene names (unchecked): HIF1A, VHL, ARNT, EP300
Automatic matches of the figure's words to Mus musculus gene names (unchecked): Hif1a, Vhl, Arnt, Ep300

Caption: Overview of the hypoxia inducible factor (HIF) pathway. In normoxic conditions, HIF-1α binds to VHL at specific proline residues leading to ubiquitination and proteosomal degradation. During hypoxia, HIF-1α no longer binds to VHL and accumulates. This leads to formation of the hypoxia response element and subsequent transcription (HIF-1β also known as ARNT (aryl hydrocarbon receptor nuclear translocator), cJUN - jun proto-oncogene, CREB - cAMP responsive element binding protein 1, EP300 - E1A binding protein p300).
